L-threonine biosynthesis in Pyrococcus horikoshii (strain ATCC 700860 / DSM 12428 / JCM 9974 / NBRC 100139 / OT-3)

Class: Amino-acid biosynthesis

Sub-pathway: L-threonine from L-aspartate
Step 3 of 5: Homoserine dehydrogenase, gene PH1075, UniProt O58802, EC 1.1.1.3
  L-aspartate 4-semialdehyde + NADH + H(+) => L-homoserine + NAD(+) [RHEA:15757] PMID:26154028
  Cofactors: a metal cation
  Function: Catalyzes the conversion of L-aspartate-beta-semialdehyde (L-Asa) to L-homoserine (L-Hse), the third step in the biosynthesis of threonine and methionine from aspartate (PubMed:26154028). Utilizes NADH but not NADPH as coenzyme (PubMed:26154028).
  Evidence for the pathway: curator inference (PMID:26154028)
Step 4 of 5: Homoserine kinase, gene thrB (PH1087), UniProt O58814, EC 2.7.1.39
  L-homoserine + ATP = O-phospho-L-homoserine + ADP + H(+) [RHEA:13985]
  Location: Cytoplasm
  Evidence for the pathway: by sequence model
